Reaction: N-Methyldihydronicotinamide (MNXM168575) + H(+) (MNXM1) + menadione (MNXM2397) = 1-methylnicotinamide (MNXM2172) + menadiol (MNXM3658)
Mass and charge balanced.
Compounds:
- N-Methyldihydronicotinamide (MNXM168575; sabiorkM:18837), C7H10N2O, charge 0, SMILES CNC(=O)C1=CC=CNC1
- H(+) (MNXM1; mnx:PROTON), H, charge 1, SMILES [H+]
- menadione (MNXM2397; chebi:28869), C11H8O2, charge 0, SMILES CC1=CC(=O)C2=CC=CC=C2C1=O
- 1-methylnicotinamide (MNXM2172; chebi:16797), C7H9N2O, charge 1, SMILES C[N+]1=CC=CC(C(N)=O)=C1
- menadiol (MNXM3658; chebi:6746), C11H10O2, charge 0, SMILES CC1=CC(O)=C2C=CC=CC2=C1O

The same reaction in each source database:
- SABIO-RK: Menadione + N-Methyldihydronicotinamide = 1-Methylnicotinamide + Menadiol

Names: ribosyldihydronicotinamide dehydrogenase (quinone)
EC numbers: 1.10.5.1 (ribosyldihydronicotinamide dehydrogenase (quinone))
Source identifiers: SABIO-RK 9553
MetaNetX MNXR133793
